5-dihydrodeoxycorticosterone
Homo sapiens, Comparative Toxicogenomics Database, MeSH C454687

Interactions in context:
- AKR1C1 protein affects the reduction of 5-dihydrodeoxycorticosterone (PMID 12604236)
- AKR1C1 protein results in increased metabolism of 5-dihydrodeoxycorticosterone (PMID 11995921)
- AKR1C2 protein affects the reduction of 5-dihydrodeoxycorticosterone (PMID 12604236)
- AKR1C2 protein results in increased metabolism of 5-dihydrodeoxycorticosterone (PMID 11995921)
- AKR1C4 protein affects the reduction of 5-dihydrodeoxycorticosterone (PMID 12604236)
